ribose ABC transporter

Organism: Escherichia coli K-12

Transport:
β-D-Ribopyranose [Periplasmic Space] + Adenosine triphosphate [Cytosol] + Water [Cytosol] => β-D-Ribopyranose [Cytosol] + Adenosine diphosphate [Cytosol] + Phosphate [Cytosol] + Hydrogen Ion [Cytosol]; enzyme in Inner Membrane

Subunits:
Ribose import ATP-binding protein RbsA (rbsA, UniProt P04983), 2 copies, EC 3.6.3.17. Involved in nucleotide binding. Part of the ABC transporter complex RbsABCD involved in ribose import. Responsible for energy coupling to the transport system.
D-ribose-binding periplasmic protein (rbsB, UniProt P02925). Carbohydrate transport and metabolism. Involved in the high-affinity D-ribose membrane transport system and also serves as the primary chemoreceptor for chemotaxis.
Ribose transport system permease protein rbsC (rbsC, UniProt P0AGI1), 2 copies. Involved in transporter activity. Part of the binding-protein-dependent transport system for ribose. Probably responsible for the translocation of the substrate across the membrane.